The Urea/Amide Channel (UAC) Family (TC 1.A.29)

Transporter Classification Database family. Class 1: Channels/Pores; subclass 1.A: α-Type Channels.

Proteins of the UAC family are encoded within operons that also encode ureases or amidases. The putative permeases (the AmiS proteins) may therefore catalyze transport of urea and short chain aliphatic amides such as acetamide. They are of 171-206 amino acyl residues in length and possess 6 putative transmembrane α-helical spanners (TMSs). AmiS homologues are found in both Gram-positive bacteria and Gram-negative bacteria. ATP-binding proteins (AmiB) homologous to Clp proteases are found within some but not all of these operons. AmiB has been proposed to function to energize transport, but no direct evidence supports this proposal.

UreI homologues of Helicobacter pylori and H. hepaticus have been functionally characterized (Weeks and Sachs, 2001; Weeks et al., 2004). These 6 TMS proteins of 195 and 170 amino acyl residues form H -gated urea channels (Sachs et al., 2006). A periplasmic histidine, his 123, is essential for H stimulation of channel activity of the H. pylori protein while several residues including His-50 (boundary of TMS2), Glu-56 (1st periplasmic loop), Asp-59 (boundary of TMS3) and His-70 (boundary of TMS6) affect proton gating in the H. hepaticus protein. Thus, gating is due to periplasmically localized residues that control the channel conformation.

UreI-mediated urea transport is urea specific, passive, nonsaturable, relatively temperature-independent and nonelectrogenic. It is the H -gated urea channel that regulates cytoplasmic urease, the enzyme that allows survival and colonization of the stomach by H. pylori.

H. pylori causes gastritis, gastric ulcers and gastric adenocarcinoma. Its proton-gated inner-membrane urea channel, HpUreI, is essential for survival in the acidic environment of the stomach. The channel is closed at neutral pH and opens at acidic pH to allow the rapid access of urea to cytoplasmic urease. Urease produces NH3 and CO2, neutralizing entering protons and thus buffering the periplasm to a pH of roughly 6.1, even in gastric juice at a pH below 2.0. Strugatsky et al. (2012) reported the structure of HpUreI, revealing six protomers assembled in a hexameric ring surrounding a central bilayer plug of ordered lipids. Each protomer encloses a channel formed by a twisted bundle of six transmembrane helices. The bundle defines a previously unobserved fold comprising a two-helix hairpin motif repeated three times around the central axis of the channel, without the inverted repeat of mammalian-type urea transporters. Both the channel and the protomer interface contain residues conserved in the AmiS/UreI superfamily, suggesting the preservation of channel architecture and oligomeric state in this superfamily. Predominantly aromatic or aliphatic side chains line the entire channel and define two consecutive constriction sites in the middle of the channel. Mutation of Trp%u2009153 in the cytoplasmic constriction site to Ala or Phe decreased the selectivity for urea in comparison with thiourea, suggesting that solute interaction with Trp%u2009153 contributes specificity. This hexameric channel structure provides a model for the permeation of urea and small amides in prokaryotes (Strugatsky et al. 2012).

The transport reaction catalyzed by homologues of the UAC family is:

urea (out) or amide (out) %u2192 urea (in) or amide (in)